Organism: Mus musculus

Receptors in cell-cell communication lists:
Slc4a11 (Solute carrier family 4 member 11): listed by ConnectomeDB2025, LIANA mouse consensus; inferred from the human pair; PMID 31691803
Itga1+Itgb1: listed by LIANA mouse consensus
Itga10+Itgb1: listed by LIANA mouse consensus
Itga11+Itgb1: listed by LIANA mouse consensus
Itga2+Itgb1: listed by LIANA mouse consensus
Itgb1 (Integrin beta-1): listed by ConnectomeDB2025; inferred from the human pair; PMID 39732719

Ligand: Col8a2
Protein name: Collagen alpha-2(VIII) chain